An example of pathway simulation model
Systematic synergy modeling: understanding drug synergy from a systems biology perspective. Di Chen, et al. BMC Syst Biol. 2015;9:56. PMC4574089, F2

An example of pathway simulation model. a. A network-based pathway simulation model of the EGFR signaling pathway. Circles represent different components in a pathway. Triangles are drugs. Edges represent the reactions among different elements of the pathway, and the quantitative dynamic changes for each element can be described by one ODE or other computational models. This pathway network is adapted from Klinger et al. []. b. Dose–response plots. The dose–response curves are based on the pathway simulation results for each individual drug (a, b) and the drug combination (ab) respectively, where the half maximal inhibitory concentration (IC50) can be utilized to quantitatively assess drug synergism by dose–response methods like Loewe additivity. If the ratios of two drugs in the combination are both 0.5, an interaction index can be calculated as: , where the denominators represent doses of each drug in the combination that yield a half inhibition effect, while the numerators represent the dose of each drug to produce the same effect when given alone. If this index is larger than one, two drugs are antagonistic, if it is less than one, the combination is synergistic. For the given example, this index is less than one, so drug A and B are synergistic
